MNXR131319: carboxylesterase

Reaction: 3'-L-Isoleucyl-gemcitabine (MNXM166056) + H2O (WATER) = gemcitabine (MNXM18032) + L-isoleucine (MNXM728337)
Not balanced or not checked.
Compounds:
- 3'-L-Isoleucyl-gemcitabine (MNXM166056; sabiorkM:27719)
- H2O (WATER; mnx:WATER), H2O, charge 0, SMILES [H]O[H]
- gemcitabine (MNXM18032; chebi:175901), C9H11F2N3O4, charge 0, SMILES NC1=NC(=O)N([C@@H]2O[C@H](CO)[C@@H](O)C2(F)F)C=C1
- L-isoleucine (MNXM728337; chebi:58045), C6H13NO2, charge 0, SMILES CC[C@H](C)[C@H]([NH3+])C(=O)[O-]
EC numbers: 3.1.1.1 (carboxylesterase)

The same reaction in each source database:
- SABIO-RK 12429: H2O + 3'-L-Isoleucyl-gemcitabine = L-Isoleucine + Gemcitabine
